MNXR154979: Transport of 3-Hydroxytetradecenoyl Coenzyme A from Mitochondria into Cytosol

Reaction: 3-Hydroxy Tetradecenoyl-7 Coenzyme A (MNXM744444) [side 1] = 3-Hydroxy Tetradecenoyl-7 Coenzyme A (MNXM744444) [side 2]
Mass and charge balanced. Transport between compartments.

The same reaction in each source database:
- BiGG C141ACBP (Transport of 3-Hydroxytetradecenoyl Coenzyme A from Mitochondria into Cytosol): 3-Hydroxy Tetradecenoyl-7 Coenzyme A [cytosol] = 3-Hydroxy Tetradecenoyl-7 Coenzyme A [mitochondrion]
